Reaction: Dihydrolipoamide + Succinyl-CoA <-> Coenzyme A + S-Succinyldihydrolipoamide (SABIO-RK)